ABCC2
Organism: Homo sapiens
Identifier: Q92887
Protein name: ATP-binding cassette sub-family C member 2

Regulation collected from pathway and interaction resources:
NFE2L2 (Nuclear factor erythroid 2-related factor 2) acts on ABCC2 [NRF2ome; PMID 18038766]
RARA (Retinoic acid receptor alpha) acts on ABCC2 [SPIKE; PMID 16081280]
HNF1A (Hepatocyte nuclear factor 1-alpha) induces transcription of ABCC2 [ExTRI, NTNU.Curated; PMID 16670373, 17210751, 20576918]
NR1H4 (Bile acid receptor) induces transcription of ABCC2 [ExTRI, KEGG; PMID 11706036, 24498169]
RARA (Retinoic acid receptor alpha) induces transcription of ABCC2 [ExTRI, PAZAR, TFactS, DoRothEA confidence D; PMID 10722729, 12145812]
RXRA (Retinoic acid receptor RXR-alpha) induces transcription of ABCC2 [ExTRI, NTNU.Curated, TFactS; PMID 12145812, 21689630]
AR (Androgen receptor) regulates transcription of ABCC2 [HTRIdb; PMID 20610535]
CEBPB (CCAAT/enhancer-binding protein beta) induces transcription of ABCC2 [ExTRI, NTNU.Curated, RegNetwork, TRED, DoRothEA confidence D; PMID 10573531]
FOXO1 (Forkhead box protein O1) induces transcription of ABCC2 [ExTRI, NTNU.Curated; PMID 23763570]
GATA3 (Trans-acting T-cell-specific transcription factor GATA-3) induces transcription of ABCC2 [DoRothEA-A, HTRI, HTRIdb, PAZAR, DoRothEA confidence A; PMID 19559773]
HNF4A (Hepatocyte nuclear factor 4-alpha) induces transcription of ABCC2 [ExTRI, NTNU.Curated, PAZAR, TFe, DoRothEA confidence A; PMID 19010343]
IRF3 (Interferon regulatory factor 3) induces transcription of ABCC2 [ExTRI, GEREDB, SIGNOR, TRRUST, DoRothEA confidence D; PMID 15185298]
NR1H3 (Oxysterols receptor LXR-alpha) induces transcription of ABCC2 [ExTRI, NTNU.Curated; PMID 19588995]
Transcription factors without a cited paper, each induces transcription of ABCC2: TP53 [RegNetwork, TFactS, TRED, DoRothEA confidence D]
hsa-let-7c-3p targets the mRNA of ABCC2 [ncRDeathDB; PMID 24400442]
hsa-let-7c-5p targets the mRNA of ABCC2 [ncRDeathDB; PMID 24400442]
hsa-miR-379-3p targets the mRNA of ABCC2 [miRTarBase; PMID 31757862]
hsa-miR-424-3p targets the mRNA of ABCC2 [miRTarBase; PMID 33273826]
hsa-miR-490 targets the mRNA of ABCC2 [miRTarBase; PMID 28386339]
Small molecules without a cited paper, each acts on ABCC2: 108150, 135410875, 216239, 3385, 36314, 41867 [CancerDrugsDB]
Binding partners, no direction known: BFAR [KEGG]; NFKB1 [InnateDB, Lit-BM-17; PMID 21988832]; NHERF1 [HINT, HPRD; PMID 12615054, 25163515]; PDZK1 [BioGRID, HINT, HPRD; PMID 10496535, 21059598, 12615054]

Intercellular roles and location: cell surface, extracellular, intracellular, plasma membrane, receptor, transmembrane, transporter